Regulon: PreQ1 regulon
Species: Bacillus halodurans C-125
Database: RegPrecise 3
Biological process: Queuosine biosynthesis
Effector: Pre-queuosine1
Regulator family: RF00522
Regulog: PreQ1 - Bacillales
Regulator type: RNA regulatory element
Size: 4 genes in 1 operons
Method: comparative genomics reconstruction; positions are relative to the first gene's start codon

Regulated operons:
- queC-queD-queE-queF. Element: TGTGAGAGAGGTTCG... at -166 (score 49). Genes: queC (BH2244): Queuosine Biosynthesis QueC ATPase; queD (BH2243): Queuosine biosynthesis QueD, PTPS-I; queE (BH2242): Queuosine Biosynthesis QueE Radical SAM; queF (BH2241): NADPH dependent preQ0 reductase.
